# YJU3 (Monoglyceride lipase, P28321), Saccharomyces cerevisiae S288c

Lipid metabolism enzyme curated in SwissLipids (SLP:000000055). Curated reactions: 8.

1. 1-(9Z)-octadecenoylglycerol + H2O => H+ + glycerol + (9Z)-octadecenoate (RHEA:38488)
2. H2O + 2-(9Z)-octadecenoylglycerol => (9Z)-octadecenoate + H+ + glycerol (RHEA:38492)
3. 1-hexadecanoylglycerol + H2O => hexadecanoate + H+ + glycerol (RHEA:39960)
4. H2O + 2-hexadecanoyl-sn-glycerol => glycerol + hexadecanoate + H+ (RHEA:39964)
5. ethyl hexadecanoate + H2O => hexadecanoate + ethanol + H+ (RHEA:50133)
6. H2O + ethyl (9Z)-octadecenoate => (9Z)-octadecenoate + H+ + ethanol (RHEA:50137)
7. ethyl (9Z)-hexadecenoate + H2O => ethanol + (9Z)-hexadecenoate + H+ (RHEA:50145)
8. ethyl stearate + H2O => octadecanoate + H+ + ethanol (RHEA:50317)